Organism: Homo sapiens

Components:
EPOP (Elongin BC and Polycomb repressive complex 2-associated protein, UniProt A6NHQ4)
EED (Polycomb protein EED, UniProt O75530)
RBBP4 (Histone-binding protein RBBP4, UniProt Q09028)
SUZ12 (Polycomb protein SUZ12, UniProt Q15022)
EZH2 (Histone-lysine N-methyltransferase EZH2, UniProt Q15910)
PHF19 (PHD finger protein 19, UniProt Q5T6S3)

EC: 2.1.1.356
Rhea reactions: RHEA:60292
PDB structures: 7QJU, 6U4Y, 6LO2, 5WG6, 5H25, 5H19, 5H24, 5H17, 5H15, 5H14, 5GSA
Evidence: biological system reconstruction evidence based on inference from background scientific knowledge used in manual assertion (ECO:0005547)
References: PMID 33514705, PMID 35800061

Complex: Polycomb repressive complex 2.1, EZH2-RBBP4-PCL3-EPOP variant
Complex Portal accession: CPX-2328
Also called: ESC/E(Z) complex; PRC2.1 complex

Histone-lysine N-methyltransferase which trimethylates Lys-10 (H3K9me3) and Lys-28 on histone H3 (H3K27me3) leading to transcriptional silencing of genes critical for development and stem cell differentiation. Also mediates mono and dimethylation of H3K27. PRC2 is preferably targeted to CpG islands in cells. EZH2, rather than EZH1, appears to be the main PRC2 methyltransferase and is responsible for the deposition of most H3K27me3 marks. EPOP acts as a bridge between the PRC2 complex and the elongin BC E3 ubiquitin ligase complexes. This interaction is required to fine-tune the transcriptional status of polycomb group target genes in embryonic stem cells by restricting excessive activity of the PRC2 complex.

Properties: The core of PRC2 is organized into an upper catalytic lobe comprised of EZH1/2, EED, and the C-terminus of SUZ12, and a lower regulatory lobe containing RBBP4/7 and the N-terminus of SUZ12.

Gene Ontology: negative regulation of transcription by RNA polymerase II (GO:0000122); nucleus (GO:0005634); heterochromatin formation (GO:0031507); ESC/E(Z) complex (GO:0035098); histone methyltransferase activity (H3-K27 specific) (GO:0046976)